CFAP157 (Homo sapiens): relations recorded in Comparative Toxicogenomics Database

CFAP157 is affected by 17beta-estradiol [PMID 31614463]; aristolochic acid A [PMID 33212167]; benzo[a]pyrene [PMID 27901495]; malathion [PMID 37047231]; silicon dioxide [PMID 25895662]; sodium arsenite [PMID 34032870].